Organism: Homo sapiens

Ligands in cell-cell communication lists:
CDH2 (Cadherin-2): listed by NicheNet v1; predicted
CEACAM1 (Cell adhesion molecule CEACAM1): listed by NicheNet v1; predicted
CSF2 (Granulocyte-macrophage colony-stimulating factor): listed by NicheNet v1; predicted
IFNA4 (Interferon alpha-4): listed by NicheNet v1; predicted
IFNB1 (Interferon beta): listed by NicheNet v1; predicted
IFNG (Interferon gamma): listed by NicheNet v1; predicted
IL2 (Interleukin-2): listed by NicheNet v1; predicted
IL5 (Interleukin-5): listed by NicheNet v1; predicted
KITLG (Kit ligand): listed by NicheNet v1; predicted

Receptor: PTPN6
Protein name: Tyrosine-protein phosphatase non-receptor type 6